Pathway: pentose phosphate pathway
Organism: Agrobacterium fabrum (strain C58 / ATCC 33970) (Agrobacterium tumefaciens (strain C58))

Class: Carbohydrate degradation

Sub-pathway: D-ribose 5-phosphate from D-ribulose 5-phosphate (non-oxidative stage)
Step 1 of 1: Ribose-5-phosphate isomerase A, gene rpiA (Atu1613), UniProt Q8UEZ0, EC 5.3.1.6
  aldehydo-D-ribose 5-phosphate = D-ribulose 5-phosphate [RHEA:14657]
  Evidence for the pathway: by sequence model

Sub-pathway: D-glyceraldehyde 3-phosphate and beta-D-fructose 6-phosphate from D-ribose 5-phosphate and D-xylulose 5-phosphate (non-oxidative stage)
Step 2 of 3: Transaldolase, gene tal (Atu4464), UniProt Q8U7I5, EC 2.2.1.2
  D-sedoheptulose 7-phosphate + D-glyceraldehyde 3-phosphate = D-erythrose 4-phosphate + beta-D-fructose 6-phosphate [RHEA:17053]
  Location: Cytoplasm
  Function: Transaldolase involved in the non-oxidative phase in the pentose phosphate pathway. Catalyzes the reversible conversion of sedoheptulose-7-phosphate and D-glyceraldehyde 3-phosphate into erythrose-4-phosphate and beta-D-fructose 6-phosphate. Transaldolase is important for the balance of metabolites in the pentose-phosphate pathway.
  Evidence for the pathway: by sequence model
